Possible Homo sapiens genes, matched automatically to the figure's text: MIR124-1, TRAF6, STAT3, STAT1, SOCS6, ROCK1, MYD88, MIRLET7F1, BAG2

Caption: MicroRNA-regulated signaling pathway during Mycobacterium tuberculosis infection. The Toll-like receptor (TLR)/nuclear factor-κB (NF-κB) pathway is activated by the combination of TLRs and pathogen-associated molecular patterns (PAMPs) and impacts cytokine production. Abundant molecules such as TAK1 and IκB kinase (IKK) participate in this process. IκBα is degraded after the release of NF-κB from IKK. Overexpressed or downregulated microRNAs (miRNAs) target myeloid differentiation factor 88 (MyD88), Toll-interleukin (IL)-1-resistance (TIR) domain-containing adaptor inducing interferon-β (TRIF), IL-1R-associated kinase (IRAK), tumor necrosis factor (TNF) receptor-associated factor (TRAF), NF-κB, suppressor of cytokine signaling (SOCS), signal transducer and activator of transcription (STAT), and p53 to affect host immune cell response in tuberculosis. miR-27b is induced by NF-κB and triggers p53-dependent apoptosis by targeting Bcl-2 associated athanogene 2 (Bag2). ↑, upregulated; ↓, downregulated; ⟶, stimulate; ⟞, inhibit.
Paper: Immune regulation and emerging roles of noncoding RNAs in Mycobacterium tuberculosis infection. Shufan Liang, et al. Front Immunol. 2022;13:987018. PMC9608867, F2
Pathway figure: Immune regulation and emerging roles of noncoding RNAs in Mycobacterium tuberculosis infection
